Neurotransmitter Agents
organism not stated, Comparative Toxicogenomics Database, MeSH D018377

Interactions in context:
- TSPO protein results in increased chemical synthesis of Neurotransmitter Agents (PMID 10206825)
